4-nitroaniline
Rattus norvegicus, Comparative Toxicogenomics Database, MeSH C019498

4-nitroaniline analog results in increased activity of protein:
- Cyp1a1, Cyp1a2 (PMID 9545601)

4-nitroaniline analog results in increased expression of protein:
- Cyp1a1 (PMID 9545601)
- Cyp1a2 (PMID 7553614)

4-nitroaniline analog results in increased expression of mRNA:
- Cyp1a2 (PMID 7553614)

Interactions in context:
- [4-nitrophenol co-treated with 4-aminophenol co-treated with 4-nitroaniline] results in increased expression of ALB protein (PMID 20429802)
